Organism: Mus musculus

Ligands in cell-cell communication lists:
2AG (made or released through Dagla): listed by CellChatDB v2; 2-AG signalling; non-protein signaling; PMID 15115778
2AG (made or released through Daglb): listed by CellChatDB v2; 2-AG signalling; non-protein signaling; PMID 15115778
Adipoq (Adiponectin): listed by LIANA mouse consensus
Agt (Angiotensinogen): listed by NicheNet v1; predicted
Anandamide: listed by MEBOCOST; metabolite receptor; PMID 26900150, 20133390
Apln (Apelin): listed by NicheNet v1; predicted
Ccl19 (C-C motif chemokine 19): listed by NicheNet v1; predicted
Ccl20 (C-C motif chemokine 20): listed by NicheNet v1; predicted
Ccl21a (C-C motif chemokine 21a): listed by NicheNet v1; predicted
Ccl25 (C-C motif chemokine 25): listed by NicheNet v1; predicted
Ccl28 (C-C motif chemokine 28): listed by NicheNet v1; predicted
Ccl4 (C-C motif chemokine 4): listed by LIANA mouse consensus
Ccl5 (C-C motif chemokine 5): listed by NicheNet v1; predicted
Cort (Cortistatin): listed by NicheNet v1; predicted
Cxcl1 (Growth-regulated alpha protein): listed by NicheNet v1; predicted
Cxcl10 (C-X-C motif chemokine 10): listed by NicheNet v1; predicted
Cxcl11 (C-X-C motif chemokine 11): listed by NicheNet v1; predicted
Cxcl12 (Stromal cell-derived factor 1): listed by NicheNet v1; predicted
Cxcl13 (C-X-C motif chemokine 13): listed by NicheNet v1; predicted
Cxcl16 (C-X-C motif chemokine 16): listed by NicheNet v1; predicted
Cxcl2 (C-X-C motif chemokine 2): listed by NicheNet v1; predicted
Cxcl5 (C-X-C motif chemokine 5): listed by NicheNet v1; predicted
Cxcl9 (C-X-C motif chemokine 9): listed by NicheNet v1; predicted
Gal (Galanin peptides): listed by NicheNet v1; predicted
Gm13306: listed by NicheNet v1; predicted
Hc: listed by NicheNet v1; predicted
Insl5 (Insulin-like peptide INSL5): listed by NicheNet v1; predicted
MG(0:0/20:4(5Z,8Z,11Z,14Z)/0:0): listed by MEBOCOST; metabolite receptor
Npy (Pro-neuropeptide Y): listed by NicheNet v1; predicted
Pdyn (Proenkephalin-B): listed by NicheNet v1; predicted
Penk (Proenkephalin-A): listed by NicheNet v1; predicted
Pf4 (Platelet factor 4): listed by NicheNet v1; predicted
Pmch (Pro-MCH): listed by NicheNet v1; predicted
Pnoc (Prepronociceptin): listed by NicheNet v1; predicted
Pomc (Pro-opiomelanocortin): listed by NicheNet v1; predicted
Ppbp: listed by NicheNet v1; predicted
Ppy (Pancreatic polypeptide prohormone): listed by NicheNet v1; predicted
Pyy (Peptide YY): listed by NicheNet v1; predicted
Rln3 (Relaxin-3): listed by NicheNet v1; predicted
Saa1 (Serum amyloid A-1 protein): listed by NicheNet v1; predicted
Sst (Somatostatin): listed by NicheNet v1; predicted

Receptor: Cnr2
Protein name: Cannabinoid receptor 2